Glycerophospholipid metabolism in Ligilactobacillus salivarius (strain UCC118) (Lactobacillus salivarius)

Class: Membrane lipid metabolism

Member: Glycerol-3-phosphate dehydrogenase [NAD(P)+], gene gpsA (LSL_0372), UniProt Q1WV00, EC 1.1.1.94
  dihydroxyacetone phosphate + NADH + H(+) => sn-glycerol 3-phosphate + NAD(+) [RHEA:11092]
  dihydroxyacetone phosphate + NADPH + H(+) => sn-glycerol 3-phosphate + NADP(+) [RHEA:11096]
  Location: Cytoplasm
  Function: Catalyzes the reduction of the glycolytic intermediate dihydroxyacetone phosphate (DHAP) to sn-glycerol 3-phosphate (G3P), the key precursor for phospholipid synthesis.
  Evidence for the pathway: by sequence model
